Comt mouse PMID:24658585
GO-CAM causal activity model. Organism: Mus musculus.

Activities:
1. activity of Comt [mutant phenotype: PMID 24658585]
   occurs in: postsynaptic density [PMID 24658585]; cerebellar cortex [PMID 24658585]

2. activity of Comt [mutant phenotype: PMID 24658585]
   is causally upstream of or within cerebellar cortex morphogenesis [mutant phenotype: PMID 24658585]

3. activity of Comt [mutant phenotype: PMID 24658585]
   is causally upstream of or within memory [mutant phenotype: PMID 24658585]

Gene products: Comt